Activinbetasignaling_pathway

Organism: multiple species (generic pathway)
Source: PANTHER Pathway P06210

Steps (the source gives no order; links and order are inferred where one step's product is used by another):

Step 1. State transition
Equation: PUT -> 2 PUT
Takes place in: endoplasmic reticulum
Where:
  PUT: family of Drosophila melanogaster put
  PUT (as a complex) = complex of PUT
Leads to: step 2

Step 2. Transport
Equation: 2 PUT [endoplasmic reticulum] -> 2 PUT [cytosol]
Leads to: step 5

Step 3. Transport
Equation: proActivinbeta [Golgi apparatus] -> proActivinbeta
Where:
  proActivinbeta = complex of 2 activinbeta, 2 ?
  activinbeta (as a complex) = complex of activinbeta
  ? (as a complex) = complex of ?
Leads to: step 4

Step 4. Dissociation
Equation: proActivinbeta -> 2 activinbeta + 2 ?
Leads to: step 5

Step 5. Heterodimer association
Equation: 2 activinbeta + 2 PUT [cytosol] -> PUT/activinbeta [cytosol]
Where:
  PUT/activinbeta = complex of 2 PUT, 2 activinbeta
Leads to: step 8

Step 6. State transition
Equation: BABO -> 2 BABO
Takes place in: endoplasmic reticulum
Where:
  BABO: family of Drosophila melanogaster babo
  BABO (as a complex) = complex of BABO
Leads to: step 7

Step 7. Transport
Equation: 2 BABO [endoplasmic reticulum] -> 2 BABO [cytosol]
Leads to: step 8

Step 8. Heterodimer association
Equation: PUT/activinbeta + 2 BABO -> PUT/activinbeta BABO
Takes place in: cytosol
Where:
  PUT/activinbeta BABO = complex of 2 activinbeta, 2 PUT, 2 BABO
Leads to: step 9

Step 9. State transition
Equation: 10 ATP + PUT/activinbeta BABO -> PUT/activinbeta phosphoBABO + 10 ADP
Takes place in: cytosol
Catalysed by: PUT
Where:
  PUT/activinbeta phosphoBABO = complex of 2 PUT, 2 BABO, 2 activinbeta
Leads to: step 10, step 26

Step 10. Heterodimer association
Equation: PUT/activinbeta phosphoBABO + SARA/SMOX -> PUT/activinbeta phosphoBABO SARA/SMOX
Takes place in: cytosol
Where:
  SARA/SMOX = complex of SMOX, SARA
  SMOX: family of Drosophila melanogaster Smox
  SARA: family of Drosophila melanogaster Sara
  PUT/activinbeta phosphoBABO SARA/SMOX = complex of 2 BABO, SARA, SMOX, 2 activinbeta, 2 PUT
Leads to: step 11

Step 11. Transport
Equation: PUT/activinbeta phosphoBABO SARA/SMOX [cytosol] -> PUT/activinbeta phosphoBABO SARA/SMOX [early endosome]
Leads to: step 12

Step 12. State transition
Equation: 2 ATP [cytosol] + PUT/activinbeta phosphoBABO SARA/SMOX [early endosome] -> PUT/activinbeta phosphoBABO SARA/phosphoSMOX [early endosome] + 2 ADP [cytosol]
Catalysed by: BABO [early endosome]
Where:
  PUT/activinbeta phosphoBABO SARA/phosphoSMOX = complex of 2 BABO, SMOX, 2 PUT, SARA, 2 activinbeta
Leads to: step 13

Step 13. Dissociation
Equation: PUT/activinbeta phosphoBABO SARA/phosphoSMOX [early endosome] -> PUT/activinbeta phosphoBABO [early endosome] + SARA [early endosome] + SMOX [cytosol]
Leads to: step 14, step 22

Step 14. State transition
Equation: SMOX -> 3 SMOX
Takes place in: cytosol
Where:
  SMOX (as a complex) = complex of SMOX
Leads to: step 15

Step 15. State transition
Equation: MED + 3 SMOX -> SMOX + phosphoSMOX/ MED
Takes place in: cytosol
Where:
  MED: family of Drosophila melanogaster Mad, Med
  phosphoSMOX/ MED = complex of 2 SMOX, MED
Leads to: step 14, step 16, step 22

Step 16. Transport
Equation: phosphoSMOX/ MED [cytosol] -> phosphoSMOX/ MED [nucleus]
Leads to: step 17

Step 17. Dissociation
Equation: phosphoSMOX/ MED -> MED + SMOX
Takes place in: nucleus
Catalysed by: PPM1A
Where:
  PPM1A: family of Drosophila melanogaster alph
Leads to: step 18, step 19, step 20

Step 18. Transport
Equation: SMOX [nucleus] -> SMOX [cytosol]
Leads to: step 21

Step 19. Transport
Equation: MED [nucleus] -> MED [cytosol]
Leads to: step 15

Step 20. Transport
Equation: SMOX [nucleus] -> SMOX [cytosol]
Leads to: step 21

Step 21. Heterodimer association
Equation: SARA + SMOX -> SARA/SMOX
Takes place in: cytosol
Leads to: step 10

Step 22. Heterodimer association
Equation: LACK + SMOX -> phosphoSMOX LACK
Takes place in: cytosol
Where:
  LACK: family of Drosophila melanogaster Smurf
  phosphoSMOX LACK = complex of LACK, SMOX
Leads to: step 23

Step 23. State transition
Equation: phosphoSMOX LACK -> phosphoSMOX LACK
Takes place in: cytosol
Catalysed by: LACK
Leads to: step 24

Step 24. Dissociation
Equation: phosphoSMOX LACK -> LACK + SMOX
Takes place in: cytosol
Leads to: step 25, step 22

Step 25. State transition
Equation: SMOX -> (degraded)
Takes place in: cytosol

Step 26. Heterodimer association
Equation: PUT/activinbeta phosphoBABO + PUT/activinbeta phosphoBABO DAD -> DAD
Takes place in: cytosol
Where:
  PUT/activinbeta phosphoBABO DAD = complex of DAD, 2 PUT, 2 activinbeta, 2 BABO

Step 27. Truncation
Equation: 2 activinbeta full length -> 2 activinbeta + 2 ?
Takes place in: Golgi apparatus
Catalysed by: FUR1
Where:
  activinbeta full length (as a complex) = complex of activinbeta full length
  activinbeta full length: family of Drosophila melanogaster Actbeta
  FUR1: family of Drosophila melanogaster Fur1